A microbial biotransformation rule
Aerobic Likelihood: Neutral
EAWAG-BBD Reaction(s):
- 3-Hydroxy-2-methylpyridine-5-carboxylate (Cc1ncc(cc1O)C([O-])=O) + O2 + H+ + NADH => 2-(Acetamidomethylene)succinate (CC(=O)N\C=C(\CC([O-])=O)C([O-])=O) + NAD+; catalysed by 2-methyl-3-hydroxypyridine-5-carboxylic acid oxygenase (EC 1.14.12.4); reference: Nelson MJ, Snell EE. J Biol Chem (1986) 261(32): 15115-20.
- 5-Pyridoxate (Cc1ncc(C([O-])=O)c(CO)c1O) + H+ + NADPH + O2 => 2-(Hydroxymethyl)-3-(acetamidomethylene)succinate (CC(=O)N\C=C(\C(CO)C([O-])=O)C([O-])=O) + NADP+; catalysed by 5-pyridoxate oxygenase (EC 1.14.12.5); reference: Nelson MJ, Snell EE. J Biol Chem (1986) 261(32): 15115-20.
Comments:
Based on EC 1.14.12.4.
Enzymes whose known reactions match this rule in silico (enviLink): 5-pyridoxate monooxygenase (EC 1.14.13.241); 3-hydroxy-2-methylpyridine-5-carboxylate monooxygenase (EC 1.14.13.242).

Rule bt0377: 3-Hydroxy-2-methylpyridine-5-carboxylate derivative -> 2-(Acetamidomethylene)succinate derivative.